EC 3.2.1.58, glucan 1,3-beta-glucosidase (SABIO-RK enzyme)
Other names: 3-beta-D-glucan glucohydrolase; exo-1,3-beta-glucosidase; beta-1,3-glucan exo-hydrolase; exo (1->3)-glucanohydrolase; 1,3-beta-glucan glucohydrolase
Class: Hydrolases > Glycosidases > Hydrolysing O-glycosyl compounds

Reactions measured:
- H2O + 1,3-beta-D-Glucan <-> alpha-D-Glucose + 1,3-beta-D-Glucan
- H2O + Cellopentaose <-> D-Glucose + Cellotetraose
- H2O + p-Nitrophenyl-beta-D-glucoside <-> beta-D-Glucose + p-Nitrophenol
- H2O + Laminarin <-> Unknown
- H2O + 1,3-beta-D-Glucan <-> D-Glucose + 1,3-beta-D-Glucan
- H2O + Laminaribiose <-> 2 beta-D-Glucose
- H2O + Laminaritriose <-> beta-D-Glucose + Laminaribiose
- H2O + Laminaritetraose <-> beta-D-Glucose + Laminaritriose
- H2O + Laminaripentaose <-> beta-D-Glucose + Laminaritetraose
- H2O + Laminarihexaose <-> beta-D-Glucose + Laminaripentaose
- H2O + Laminariheptaose <-> beta-D-Glucose + Laminarihexaose
- H2O + Pustulan <-> Unknown
- H2O + Gentiobiose <-> 2 beta-D-Glucose
- H2O + Gentiotriose <-> beta-D-Glucose + Gentiobiose
- H2O + Cellobiose <-> 2 beta-D-Glucose
- H2O + Cellotetraose <-> D-Glucose + Cellotriose
- H2O + Cellohexaose <-> D-Glucose + Cellopentaose